# C5x-C6a:N1x+*-*+O6a:C1x+O5x-C1b+O6a; N1x-N1a:C5x-*:C2y-C2c
KEGG reaction class RC00615 (atom-type changes at the reaction centre, the different atoms and the matched atoms)

## Substrate-product pairs
- Creatine / Creatinine

## Reactions
- Creatinine + H2O <=> Creatine (R01884)

## Pathways
- Arginine and proline metabolism (rn00330)
- Metabolic pathways (rn01100)

## Orthologs
- creatinine amidohydrolase [EC:3.5.2.10] (K01470)
